Curated chemical-gene interactions, Comparative Toxicogenomics Database
Organism: organism not stated

Interactions in context:
- the compound inhibits the reaction [COMT protein results in increased methylation of Estradiol] (PMID 15292328)
- COMT protein affects the metabolism of the compound (PMID 15292328)
- TH protein results in increased chemical synthesis of the compound (PMID 11911850)

Compound: Catecholamines (MeSH D002395)
